gibberellin oxidase (3-hydroxy-3-methylglutaryl-CoA transporter, ?, UniProt Z0Z000)

Organism: not recorded

Function
3-hydroxy-3-methylglutaryl-CoA transporter is a predicted transporter localized to the mitochondria inner membrane that is theorized to import 3-hydroxy-3-methylglutaryl-CoA into the mitochondrial matrix from the cytosol.

Reactions catalysed
Gibberellin A37 + Oxoglutaric acid + Oxygen => gibberellin A36 + Carbon dioxide + Water + Succinic acid
Gibberellin A19 + Oxoglutaric acid + Oxygen => Gibberellin A17 + Carbon dioxide + Hydrogen Ion + Succinic acid
Gibberellin A19 + Oxygen + Oxoglutaric acid => gibberellin A20 + 2 Carbon dioxide + Hydrogen Ion + Succinic acid
Gibberellin A25 + Oxoglutaric acid + Oxygen => gibberellin A13 + Succinic acid + Carbon dioxide